Organism: Homo sapiens

Complexes listed under this subunit:
[this subunit] x4 [PDB; PDB:8wub, PDB:1oj6, PDB:4mpm]

Subunit: NGB